 (BioModels MODEL2408040003): *Histidine Metabolism
Organism: an unnamed organism
3 reactions and 4 genes.

1. Imidazole aldehyde dehydrogenase (NAD) (ALDD20m), EC 1.2.1.3
   H2O + NAD+ + Imidazole 4 acetaldehyde => 2 H + Nicotinamide adenine dinucleotide reduced + Imidazole 4 acetate  (mitochondria)
   Genes: LdBPK_251160

2. hnRNP arginine N-methyltransferase (ARMT), EC 2.1.1.126
   S Adenosyl L methionine + L_Histidine => H + S Adenosyl L homocysteine + N pai Methyl L histidine  (cytosol)
   Genes: LdBPK_030580 or LdBPK_120850

3. Histidyl-tRNA synthetase (HISTRS), EC 6.1.1.21
   ATP + L_Histidine + tRNA His => AMP + Diphosphate + L Histidyl tRNA His  (cytosol)
   Genes: LdBPK_300650

Genes: LdBPK_251160, LdBPK_030580, LdBPK_120850, LdBPK_300650